pathway: Carotenoid biosynthesis

ModelSEED model template for microbial. Each reaction is followed by the functional roles that bring it into a model.

2 Geranylgeranyl diphosphate => PPi + Prephytoene diphosphate (rxn01489; conditional)
  requires: Phytoene synthase (EC 2.5.1.32)
Prephytoene diphosphate => PPi + 15-cis-Phytoene (rxn02945; conditional)
  requires: Phytoene synthase (EC 2.5.1.32)
H2O + Neurosporene <=> Chloroxanthin (rxn07363; conditional)
  requires: carotenoid 1,2-hydratase (EC 4.2.1.131)
Chloroxanthin <=> 2 H+ + Demethylspheroidene (rxn15686; conditional)
S-Adenosyl-L-methionine + Demethylspheroidene <=> S-Adenosyl-homocysteine + H+ + Spheroidene (rxn07366; conditional)
H2O + Spheroidene <=> Hydroxyspheroidene (rxn07367; conditional)
  requires: carotenoid 1,2-hydratase (EC 4.2.1.131)
O2 + Hydroxyspheroidene <=> H2O + Hydroxyspheroidenone (rxn07369; conditional)
H2O + Spheroidenone <=> Hydroxyspheroidenone (rxn07370; conditional)
  requires: carotenoid 1,2-hydratase (EC 4.2.1.131)
H2O + Chlorobactene <=> Hydroxychlorobactene (rxn07374; conditional)
  requires: carotenoid 1,2-hydratase (EC 4.2.1.131)
R.g.-Keto I <=> Thiothece-474 (rxn07639; gapfilling)
Thiothece-474 <=> 4 H+ + Okenone (rxn07640; gapfilling)
Neurosporene <=> beta-Zeacarotene (rxn11625; conditional)
beta-Zeacarotene <=> 7,8-Dihydro-beta-carotene (rxn07646; conditional)
NADH + O2 + H+ + Echinenone => H2O + NAD + 3-Hydroxyechinenone (rxn15689; conditional)
9,15,9'-tricis-zeta-Carotene <=> 9,9'-Di-cis-zeta-carotene (rxn16498; conditional)
9,9'-Di-cis-zeta-carotene + C15602 <=> 7,9,9'-tricis-Neurosporene + p-Hydroquinone (rxn16499; conditional)
C15602 + 7,9,9'-tricis-Neurosporene <=> 7,9,7',9'-Tetra-cis-lycopene + p-Hydroquinone (rxn16501; conditional)
7,9,7',9'-Tetra-cis-lycopene <=> Lycopene (rxn07343; conditional)
Lycopene <=> gamma-Carotene (rxn03646; conditional)
H2O + gamma-Carotene <=> 1'-Hydroxy-gamma-carotene (rxn07347; conditional)
  requires: carotenoid 1,2-hydratase (EC 4.2.1.131)
FAD + 4,4'-Diaponeurosporene <=> FADH2 + 4,4'-Diapolycopene (rxn16594; conditional)
Presqualene diphosphate => PPi + Dehydrosqualene (rxn16635; conditional)
Dehydrosqualene => 6 H+ + 4,4'-Diaponeurosporene (rxn07468; conditional)
  requires: Dehydrosqualene desaturase (EC 1.14.99.-) (Diapophytoene desaturase) (4,4'-diapophytoene desaturase)
NADH + O2 + H+ + Zeaxanthin <=> H2O + NAD + Antheraxanthin (rxn04755; conditional)
NADH + O2 + H+ + Antheraxanthin <=> H2O + NAD + Violaxanthin (rxn04756; conditional)
Violaxanthin <=> Neoxanthin (rxn04757; conditional)
Neoxanthin <=> 9'-cis-Neoxanthin (rxn04758; gapfilling)
9'-cis-Neoxanthin <=> 9-cis-Violaxanthin (rxn04760; conditional)
O2 + 9-cis-Violaxanthin <=> Xanthoxin + C25-Epoxy-apo-aldehyde (rxn04762; conditional)
  requires: 9-cis-epoxycarotenoid dioxygenase (EC 1.13.11.51)
NAD + Xanthoxin <=> NADH + H+ + Abscisic aldehyde (rxn04763; conditional)
  requires: xanthoxin dehydrogenase (EC 1.1.1.288)
H2O + O2 + Abscisic aldehyde <=> H2O2 + H+ + (-)-ABA (rxn04766; conditional)
NADPH + O2 + H+ + (-)-ABA <=> H2O + NADP + 8'-Hydroxyabscisate (rxn04981; conditional)
8'-Hydroxyabscisate <=> Phaseic acid (rxn07407; gapfilling)
Violaxanthin <=> 9-cis-Violaxanthin (rxn04759; gapfilling)
O2 + 9'-cis-Neoxanthin <=> Xanthoxin + C25-Allenic-apo-aldehyde (rxn04761; conditional)
  requires: 9-cis-epoxycarotenoid dioxygenase (EC 1.13.11.51)
delta-Carotene <=> alpha-Carotene (rxn04771; conditional)
delta-Carotene <=> Lycopene (rxn04772; conditional)
delta-Carotene <=> epsilon-Carotene (rxn07631; conditional)
L-Ascorbate + H+ + Violaxanthin <=> H2O + Dehydroascorbate + Antheraxanthin (rxn04962; conditional)
  requires: violaxanthin de-epoxidase (EC 1.10.99.3)
L-Ascorbate + H+ + Antheraxanthin <=> H2O + Dehydroascorbate + Zeaxanthin (rxn04963; conditional)
  requires: violaxanthin de-epoxidase (EC 1.10.99.3)
NADPH + O2 + H+ + Zeaxanthin <=> H2O + NADP + Antheraxanthin (rxn04978; conditional)
NADPH + O2 + H+ + Antheraxanthin <=> H2O + NADP + Violaxanthin (rxn04979; conditional)
Violaxanthin <=> Capsorubin (rxn05068; conditional)
Prephytoene diphosphate => PPi + Phytoene (rxn05031; conditional)
  requires: Phytoene synthase (EC 2.5.1.32)
Antheraxanthin <=> Capsanthin (rxn05069; conditional)
H2O + Lycopene <=> Rhodopin (rxn07350; conditional)
  requires: carotenoid 1,2-hydratase (EC 4.2.1.131)
S-Adenosyl-L-methionine + Rhodopin <=> S-Adenosyl-homocysteine + H+ + 3,4-Dihydroanhydrorhodovibrin (rxn07358; conditional)
H2O + 3,4-Dihydroanhydrorhodovibrin <=> 3',4'-Dihydrorhodovibrin (rxn07359; conditional)
  requires: carotenoid 1,2-hydratase (EC 4.2.1.131)
S-Adenosyl-L-methionine + 3',4'-Dihydrorhodovibrin <=> S-Adenosyl-homocysteine + H+ + 3,4,3',4'-Tetrahydrospirilloxanthin (rxn07360; conditional)
S-Adenosyl-L-methionine + 3,4-Dehydrorhodopin <=> S-Adenosyl-homocysteine + H+ + Anhydrorhodovibrin (rxn07352; conditional)
H2O + Anhydrorhodovibrin <=> Rhodovibrin (rxn07353; conditional)
  requires: carotenoid 1,2-hydratase (EC 4.2.1.131)
Rhodovibrin <=> 2 H+ + Hydroxyspirilloxanthin (rxn15685; conditional)
S-Adenosyl-L-methionine + Hydroxyspirilloxanthin <=> S-Adenosyl-homocysteine + H+ + Spirilloxanthin (rxn07355; conditional)
O2 + Spirilloxanthin <=> H2O + 2-Ketospirilloxanthin (rxn07356; conditional)
O2 + 2-Ketospirilloxanthin <=> H2O + 2,2'-Diketospirilloxanthin (rxn07357; conditional)
O2 + Spheroidene <=> H2O + Spheroidenone (rxn07368; conditional)
2 UDP-glucose + Zeaxanthin <=> 2 UDP + 2 H+ + Zeaxanthin diglucoside (rxn07405; conditional)
UDP-glucose + (-)-ABA <=> UDP + Abscisic acid glucose ester (rxn07406; conditional)
gamma-Carotene <=> beta-Carotene (rxn11574; conditional)
beta-Carotene => Strigolactone ABC-rings (rxn15892; gapfilling)
Strigolactone ABC-rings => 5-Deoxystrigol (rxn15893; gapfilling)
5-Deoxystrigol => Strigol (rxn15894; conditional)
O2 + Lycopene + AH2 <=> H2O + A + 3,4-Dehydrolycopene (rxn15683; conditional)
A + Rhodopin <=> AH2 + 3,4-Dehydrorhodopin (rxn15684; conditional)
4 O2 + 4 AH2 + 4,4'-Diapolycopene <=> 6 H2O + 4 A + 4,4'-Diapolycopenedial (rxn16514; gapfilling)
O2 + Torulene => 3-Methylbut-2-enal + 4'-Apo-beta,psi-caroten-4'-al (rxn16624; conditional)
  requires: torulene dioxygenase (EC 1.13.11.59)
H2O + NAD + 4'-Apo-beta,psi-caroten-4'-al <=> NADH + 2 H+ + Neurosporaxanthin (rxn16625; conditional)
3,4-Dehydrolycopene => Torulene (rxn22285; gapfilling)
beta-Carotene => 9-cis-beta-carotene (rxn37739; gapfilling)
beta-Ionone + 9-cis-10'-apo-beta-carotenal => O2 + 9-cis-beta-carotene (rxn37740; gapfilling)
2 O2 + 9-cis-10'-apo-beta-carotenal <=> carlactone + (2E,4E,6E)-7-hydroxy-4-methylhepta-2,4,6-trienal (rxn37741; gapfilling)